Pathway: IMP biosynthesis via de novo pathway
Organism: Mycolicibacterium paratuberculosis (strain ATCC BAA-968 / K-10) (Mycobacterium paratuberculosis)

Class: Purine metabolism

Sub-pathway: 5-amino-1-(5-phospho-D-ribosyl)imidazole from N(2)-formyl-N(1)-(5-phospho-D-ribosyl)glycinamide
Step 1 of 2: Phosphoribosylformylglycinamidine synthase subunit PurL, gene purL (MAP_0635), UniProt Q743F0, EC 6.3.5.3
  N(2)-formyl-N(1)-(5-phospho-beta-D-ribosyl)glycinamide + L-glutamine + ATP + H2O = 2-formamido-N(1)-(5-O-phospho-beta-D-ribosyl)acetamidine + L-glutamate + ADP + phosphate + H(+) [RHEA:17129]
  Location: Cytoplasm
  Function: Part of the phosphoribosylformylglycinamidine synthase complex involved in the purines biosynthetic pathway. Catalyzes the ATP-dependent conversion of formylglycinamide ribonucleotide (FGAR) and glutamine to yield formylglycinamidine ribonucleotide (FGAM) and glutamate. The FGAM synthase complex is composed of three subunits. PurQ produces an ammonia molecule by converting glutamine to glutamate. PurL transfers the ammonia molecule to FGAR to form FGAM in an ATP-dependent manner. PurS interacts with PurQ and PurL and is thought to assist in the transfer of the ammonia molecule from PurQ to PurL.
  Evidence for the pathway: by sequence model
Step 1 of 2: Phosphoribosylformylglycinamidine synthase subunit PurQ, gene purQ (MAP_0626), UniProt Q743F9, EC 6.3.5.3, 3.5.1.2
  N(2)-formyl-N(1)-(5-phospho-beta-D-ribosyl)glycinamide + L-glutamine + ATP + H2O = 2-formamido-N(1)-(5-O-phospho-beta-D-ribosyl)acetamidine + L-glutamate + ADP + phosphate + H(+) [RHEA:17129]
  L-glutamine + H2O = L-glutamate + NH4(+) [RHEA:15889]
  Location: Cytoplasm
  Function: Part of the phosphoribosylformylglycinamidine synthase complex involved in the purines biosynthetic pathway. Catalyzes the ATP-dependent conversion of formylglycinamide ribonucleotide (FGAR) and glutamine to yield formylglycinamidine ribonucleotide (FGAM) and glutamate. The FGAM synthase complex is composed of three subunits. PurQ produces an ammonia molecule by converting glutamine to glutamate. PurL transfers the ammonia molecule to FGAR to form FGAM in an ATP-dependent manner. PurS interacts with PurQ and PurL and is thought to assist in the transfer of the ammonia molecule from PurQ to PurL.
  Evidence for the pathway: by sequence model

Sub-pathway: 5-formamido-1-(5-phospho-D-ribosyl)imidazole-4-carboxamide from 5-amino-1-(5-phospho-D-ribosyl)imidazole-4-carboxamide (10-formyl THF route)
Step 1 of 1: Bifunctional purine biosynthesis protein PurH, gene purH (MAP_0903), UniProt Q9RAJ5, EC 2.1.2.3, 3.5.4.10
  (6R)-10-formyltetrahydrofolate + 5-amino-1-(5-phospho-beta-D-ribosyl)imidazole-4-carboxamide = 5-formamido-1-(5-phospho-D-ribosyl)imidazole-4-carboxamide + (6S)-5,6,7,8-tetrahydrofolate [RHEA:22192]
  IMP + H2O = 5-formamido-1-(5-phospho-D-ribosyl)imidazole-4-carboxamide [RHEA:18445]
  Evidence for the pathway: by sequence model

Sub-pathway: IMP from 5-formamido-1-(5-phospho-D-ribosyl)imidazole-4-carboxamide
Step 1 of 1: Bifunctional purine biosynthesis protein PurH, gene purH (MAP_0903), UniProt Q9RAJ5, EC 2.1.2.3, 3.5.4.10
  (6R)-10-formyltetrahydrofolate + 5-amino-1-(5-phospho-beta-D-ribosyl)imidazole-4-carboxamide = 5-formamido-1-(5-phospho-D-ribosyl)imidazole-4-carboxamide + (6S)-5,6,7,8-tetrahydrofolate [RHEA:22192]
  IMP + H2O = 5-formamido-1-(5-phospho-D-ribosyl)imidazole-4-carboxamide [RHEA:18445]
  Evidence for the pathway: by sequence model
